# dTDP-4-dehydro-6-deoxy-alpha-D-glucopyranose 2,3-dehydratase
KEGG ortholog K16435
Symbol: evaA, eryBVI, tylCVI, tylX3, staJ
EC: 4.2.1.159

[Reactions catalysed]
  dTDP-4-oxo-6-deoxy-D-glucose <=> dTDP-3,4-dioxo-2,6-dideoxy-D-glucose + H2O (R05518)
  dTDP-4-oxo-6-deoxy-D-glucose <=> dTDP-2,6-dideoxy-D-glycero-hex-2-enos-4-ulose + H2O (R06428)

[Pathways]
  Polyketide sugar unit biosynthesis (map00523)
  Biosynthesis of vancomycin group antibiotics (map01055)
  Metabolic pathways (map01100)
  Biosynthesis of secondary metabolites (map01110)
  Biosynthesis of nucleotide sugars (map01250)

[Modules]
  dTDP-L-mycarose biosynthesis (M00798)
  dTDP-L-oleandrose biosynthesis (M00799)
  dTDP-L-megosamine biosynthesis (M00800)
  dTDP-L-olivose biosynthesis (M00801)
  dTDP-D-forosamine biosynthesis (M00802)
  dTDP-D-angolosamine biosynthesis (M00803)

[Functional classification]
  Enzymes > 4. Lyases > 4.2  Carbon-oxygen lyases > 4.2.1  Hydro-lyases > 4.2.1.159  dTDP-4-dehydro-6-deoxy-alpha-D-glucopyranose 2,3-dehydratase

[References]
  Xu L et al. Complete genome sequence and comparative genomic analyses of the vancomycin-producing Amycolatopsis orientalis. BMC Genomics 15:363 (2014) doi:10.1186/1471-2164-15-363
  Bate N et al. The mycarose-biosynthetic genes of Streptomyces fradiae, producer of tylosin. Microbiology 146 ( Pt 1):139-46 (2000) doi:10.1099/00221287-146-1-139
  Onaka H et al. Cloning of the staurosporine biosynthetic gene cluster from Streptomyces sp. TP-A0274 and its heterologous expression in Streptomyces lividans. J Antibiot (Tokyo) 55:1063-71 (2002) doi:10.7164/antibiotics.55.1063
